Organism: Burkholderia orbicola (strain AU 1054)

Sub-pathway: L-isoleucine from 2-oxobutanoate
Step 2 of 4: Ketol-acid reductoisomerase (NADP(+)), gene ilvC (Bcen_1652), UniProt Q1BUZ9, EC 1.1.1.86
  (2R)-2,3-dihydroxy-3-methylbutanoate + NADP(+) = (2S)-2-acetolactate + NADPH + H(+) [RHEA:22068]
  (2R,3R)-2,3-dihydroxy-3-methylpentanoate + NADP(+) = (S)-2-ethyl-2-hydroxy-3-oxobutanoate + NADPH + H(+) [RHEA:13493]
  Cofactors: Mg(2+)
  Function: Involved in the biosynthesis of branched-chain amino acids (BCAA). Catalyzes an alkyl-migration followed by a ketol-acid reduction of (S)-2-acetolactate (S2AL) to yield (R)-2,3-dihydroxy-isovalerate. In the isomerase reaction, S2AL is rearranged via a Mg-dependent methyl migration to produce 3-hydroxy-3-methyl-2-ketobutyrate (HMKB). In the reductase reaction, this 2-ketoacid undergoes a metal-dependent reduction by NADPH to yield (R)-2,3-dihydroxy-isovalerate.
  Evidence for the pathway: by sequence model

Pathway: L-isoleucine biosynthesis (amino-acid biosynthesis) in Burkholderia orbicola (strain AU 1054).
